Ortholog: secreted frizzled-related protein 5
KEGG ortholog K02222
Symbol: SFRP5

Pathways
* Wnt signaling pathway (map04310)

Functional classification
* KEGG Orthology (KO) > Brite Hierarchies > Protein families: metabolism > Peptidases and inhibitors
* Peptidases and inhibitors > Peptidase inhibitors > Family I93

Genes in model organisms
* Homo sapiens (human): SFRP5
* Mus musculus (house mouse): Sfrp5
* Caenorhabditis elegans (nematode): sfrp-1
* Rattus norvegicus (rat): Sfrp5
* Danio rerio (zebrafish): sfrp5

Cross-references
* GO: 0017147

References
* Melkonyan HS et al. SARPs: a family of secreted apoptosis-related proteins. Proc Natl Acad Sci U S A 94:13636-41 (1997) PMID:9391078
